Trpa1
Organism: Mus musculus
Protein name: Transient receptor potential cation channel subfamily A member 1

Ligands in cell-cell communication lists:
- Pyruvaldehyde: listed by MEBOCOST; metabolite receptor; channel